Equation: 2-hydroxyethane-1-sulfonate + NAD(+) = sulfoacetaldehyde + NADH + H(+)
Participants:
- 2-hydroxyethane-1-sulfonate [isethionate]: CHEBI:61904; formula C2H5O4S, charge -1; SMILES O=S(=O)([O-])CCO
- NAD(+) [NAD(1−)]: CHEBI:57540; formula C21H26N7O14P2, charge -1; SMILES NC(=O)c1ccc[n+]([C@@H]2O[C@H](COP(=O)([O-])OP(=O)([O-])OC[C@H]3O[C@@H](n4cnc5c(N)ncnc54)[C@H](O)[C@@H]3O)[C@@H](O)[C@H]2O)c1
- sulfoacetaldehyde [sulfonatoacetaldehyde]: CHEBI:58246; formula C2H3O4S, charge -1; SMILES O=CCS(=O)(=O)[O-]
- NADH [NADH(2−)]: CHEBI:57945; formula C21H27N7O14P2, charge -2; SMILES NC(=O)C1=CN([C@@H]2O[C@H](COP(=O)([O-])OP(=O)([O-])OC[C@H]3O[C@@H](n4cnc5c(N)ncnc54)[C@H](O)[C@@H]3O)[C@@H](O)[C@H]2O)C=CC1
- H(+) [hydron]: CHEBI:15378; formula H, charge 1; SMILES [H+]
Reaction SMILES (left to right): O=S(=O)([O-])CCO.NC(=O)C1=CC=C[N+]([C@@H]2O[C@H](COP(=O)([O-])OP(=O)([O-])OC[C@H]3O[C@@H](N4C=NC5=C4N=CN=C5N)[C@H](O)[C@@H]3O)[C@@H](O)[C@H]2O)=C1>>[H]C(=O)CS(=O)(=O)[O-].NC(=O)C1=CN([C@@H]2O[C@H](COP(=O)([O-])OP(=O)([O-])OC[C@H]3O[C@@H](N4C=NC5=C4N=CN=C5N)[C@H](O)[C@@H]3O)[C@@H](O)[C@H]2O)C=CC1.[H+]
Status: approved, chemically balanced.
Specific form of: a primary alcohol + NAD(+) = an aldehyde + NADH + H(+) (RHEA:10736)

Enzymes curated in Swiss-Prot (2 proteins, 2 organisms):
- Bilophila wadsworthia (strain 3_1_6): sarD (E5Y946; physiological direction left-to-right; experimental; PMID:30718429, PMID:30962433)
- Clostridium sp. (strain MSTE9): sqwF (J1H1J3; physiological direction right-to-left; experimental)

Literature: PMID:30718429, PMID:30962433

Enzyme classification: EC 1.1.1.433, sulfoacetaldehyde reductase (NADH)
Gene Ontology function: GO:0004022 alcohol dehydrogenase (NAD+) activity
Cross-references: MetaCyc RXN-20701
Comment: Published in: Liu, J., Wei, Y., Ma, K., An, J., Liu, X., Liu, Y., Ang, E.L., Zhao, H. and Zhang, Y. Mechanistically diverse pathways for sulfoquinovose degradation in bacteria. ACS Catal. 11 (2021) 14740–14750. DOI:10.1021/acscatal.1c04321
Rhea entry RHEA:64516.
